MNXR203760: reaction in the MetaNetX namespace

Reaction: diphosphate + 4'-adenylylamikacin = ATP + amikacin
Mass and charge balanced.

The same reaction in each source database:
- Rhea 83667: amikacin + ATP = 4'-adenylylamikacin + diphosphate
